# Callytriol C
KEGG compound C17005

## Properties
* Formula: C23H24O3
* Exact mass: 348.1725
* Mol weight: 348.4349

## Cross-references
* CAS: 185548-40-7
* PubChem: 96023489
* ChEBI: 80855
* KNApSAcK: C00050026
* NIKKAJI: J811.468D
